Curated chemical-gene interactions, Comparative Toxicogenomics Database
Organism: Homo sapiens

The compound binds to protein:
- ADRA2A, ADRA2C (PMID 20217639)

The compound results in increased activity of protein:
- TAAR1 (PMID 19725810)

Interactions in context:
- the compound binds to and results in decreased activity of ADRA1A protein (PMID 20217639)
- [NAT2 protein results in increased susceptibility to the compound] which results in increased expression of H2AX protein (PMID 36138126)
- Phenylpropanolamine inhibits the reaction [MAOB protein results in increased degradation of the compound] (PMID 3961266)
- NAT2 protein results in increased acetylation of the compound (PMID 36138126)
- NAT2 protein results in increased susceptibility to the compound (PMID 36138126)
- the compound inhibits the reaction [SLC18A1 protein results in increased uptake of Serotonin] (PMID 8245983)
- SLC6A2 protein promotes the reaction [the compound results in increased activity of TAAR1 protein] (PMID 17234900)
- Cocaine inhibits the reaction [SLC6A3 protein results in increased transport of the compound] (PMID 15764732)
- SLC6A3 protein promotes the reaction [the compound results in increased activity of TAAR1 protein] (PMID 17234900)
- SLC6A3 protein results in increased transport of the compound (PMID 15764732)
- SLC6A4 protein promotes the reaction [the compound results in increased activity of TAAR1 protein] (PMID 17234900)
- [the compound results in increased activity of TAAR1 protein] which results in increased abundance of Cyclic AMP (PMID 19725810)

Effects on cell and tissue processes:
- [NAT2 protein results in increased susceptibility to the compound] which results in increased detection of oxidative stress, in Ovary, Cell Line (PMID 36138126)
- [NAT2 protein results in increased susceptibility to the compound] which results in increased DNA catabolic process, in Ovary, Cell Line (PMID 36138126)
- [[NAT2 protein results in increased susceptibility to the compound] which results in increased DNA catabolic process] which results in increased expression of H2AX protein, in Ovary, Cell Line (PMID 36138126)

Compound: phenethylamine (MeSH C029261)
